MNXR161903: Phospholipid: diacylglycerol acyltransferase (16:0/20:5(5Z,8Z,11Z,14Z,17Z)/22:6(4Z,7Z,10Z,13Z,16Z,19Z))

Reaction: 1,2-Diacyl-sn-glycerol(16:0/20:5(5Z,8Z,11Z,14Z,17Z)) (MNXM1091517) + Phosphatidylcholine(18:0/22:6(4Z,7Z,10Z,13Z,16Z,19Z)) (MNXM1093761) = 1-18:0-2-lysophosphatidylcholine (MNXM1091651) + Triacylglycerol (16:0/20:5(5Z,8Z,11Z,14Z,17Z)/22:6(4Z,7Z,10Z,13Z,16Z,19Z)) (MNXM1094185)
Not balanced or not checked.

The same reaction in each source database:
- BiGG PLDAGAT_PALM_EPA_DHA_PC_4_c (Phospholipid: diacylglycerol acyltransferase (16:0/20:5(5Z,8Z,11Z,14Z,17Z)/22:6(4Z,7Z,10Z,13Z,16Z,19Z))): 1-18:0-2-lysophosphatidylcholine + Triacylglycerol (16:0/20:5(5Z,8Z,11Z,14Z,17Z)/22:6(4Z,7Z,10Z,13Z,16Z,19Z)) = 1,2-Diacyl-sn-glycerol(16:0/20:5(5Z,8Z,11Z,14Z,17Z)) + Phosphatidylcholine(18:0/22:6(4Z,7Z,10Z,13Z,16Z,19Z))
